Source: MiMeDB, the Microbial Metabolites Database

Reactions (main precursor => main product)
Cytidine triphosphate => Cytidine monophosphate; enzyme: Golgi apyrase; found in 2 microbes, among them Saccharomyces cerevisiae, Schizosaccharomyces pombe; source RHEA
Uridine triphosphate => Uridine 5'-monophosphate; enzyme: Golgi apyrase; found in 2 microbes, among them Saccharomyces cerevisiae, Schizosaccharomyces pombe; source RHEA
Adenosine triphosphate => Adenosine monophosphate; enzyme: Golgi apyrase; found in 2 microbes, among them Saccharomyces cerevisiae, Schizosaccharomyces pombe; source RHEA
Guanosine triphosphate => Guanosine monophosphate; enzyme: Golgi apyrase; found in 2 microbes; source RHEA

Reaction type: Hydrolysis of phosphoanhydride bonds of nucleoside tri- and di-phosphates